6-Lactoyl-5,6,7,8-tetrahydropterin <=> 6-(1'-Hydroxy-2'-oxopropyl)-tetrahydropterin
KEGG reaction R11762

Equation:
6-Lactoyl-5,6,7,8-tetrahydropterin <=> 6-(1'-Hydroxy-2'-oxopropyl)-tetrahydropterin

Compounds:
- 6-Lactoyl-5,6,7,8-tetrahydropterin (C04244, C9H13N5O3)
- 6-(1'-Hydroxy-2'-oxopropyl)-tetrahydropterin (C21640, C9H13N5O3)

Substrate-product pairs:
- 6-Lactoyl-5,6,7,8-tetrahydropterin / 6-(1'-Hydroxy-2'-oxopropyl)-tetrahydropterin (RC03490)

Enzymes:
- sepiapterin reductase (L-erythro-7,8-dihydrobiopterin-forming) (EC 1.1.1.153)

Orthologs:
- sepiapterin reductase (SPR, K00072): human SPR

Comment:
- a part of three-step reaction (see R08208, R01813+R11762+R11763)
- isomerization

References:
- Werner ER et al. Tetrahydrobiopterin: biochemistry and pathophysiology. Biochem J 438:397-414 (2011) PMID:21867484
- Auerbach G et al. The 1.25 A crystal structure of sepiapterin reductase reveals its binding mode to pterins and brain neurotransmitters. EMBO J 16:7219-30 (1997) PMID:9405351
